Automatic matches of the figure's words to Homo sapiens gene names (unchecked): ATF1, ATF2, ADA, ACD

Caption: Diagrammatic representation of pathways associated with aroma production and links to associated metabolic activities. Dashed arrows are used when one or more intermediates or reactions are omitted. Red font is used to identify relevant aroma compounds. Full gene names and functions can be viewed in the appendix. The main pathway for the production of higher alcohols is known as the Erlich Pathway []: it involves three basic enzyme activities and starts with the deamination of leucine, valine and isoleucine to the corresponding α-ketoacids. Each α-ketoacid is subsequently decarboxylated and converted to its branched-chain aldehyde [-]. The final step is an alcohol dehydrogenase-catalyzed step which could potentially be catalyzed by the seven putative aryl alcohol dehydrogenase genes [], and the seven alcohol dehydrogenase genes []. Finally ester formation involves the enzyme-catalyzed condensation reaction between a higher alcohol and an activated acyl-coenzyme A [-]. Fatty acids are derived from fatty acid biosynthesis, but can also be produced as intermediates of the higher alcohol and ester producing pathways [].
Paper: Linking gene regulation and the exo-metabolome: A comparative transcriptomics approach to identify genes that impact on the production of volatile aroma compounds in yeast. Debra Rossouw, et al. BMC Genomics. 2008;9:530-530. PMC2585593, Figure 1
Pathway figure: Diagrammatic representation of pathways associated with aroma production and links to associated metabolic activities
